Subunit: CLCNKA
Organism: Homo sapiens

Complexes listed under this subunit:
CLCNKA x2 [PDB; PDB:2pfi]